Durot2008_A.Baylyi_ADP1Metabolism (BioModels MODEL1949107276): Reactions with no subsystem (part 3 of 5)
Organism: Acinetobacter baylyi ADP1
722 reactions and 606 genes.

reaction | equation | compartment | EC | gene rule | PMID
GTP-CYCLOHYDRO-I-RXN: gtp cyclohydrolase i | gtp + 2 h2o ⇌ formate + dihydroneopterin triphosphate | cytoplasm | - | folE | -
H2NEOPTERINP3PYROPHOSPHOHYDRO-RXN: dihydroneopterin triphosphate pyrophosphatase | h2o + dihydroneopterin triphosphate → dihydroneopterin phosphate + pyrophosphate | cytoplasm | - | - | -
DIHYDRONEOPTERIN-MONO-P-DEPHOS-RXN: dihydroneopterin monophosphate dephosphorylase | dihydroneopterin phosphate + h2o → phosphate + dihydro-neo-pterin | cytoplasm | - | - | -
H2NEOPTERINALDOL-RXN: dihydroneopterin aldolase | dihydro-neo-pterin → 2-amino-4-hydroxy-6-hydroxymethyl-7,8-dihydropteridine + glycolaldehyde | cytoplasm | - | folB | -
H2PTERIDINEPYROPHOSPHOKIN-RXN: 2-amino-4-hydroxy-6-hydroxymethyldihydropteridine pyrophosphokinase | 2-amino-4-hydroxy-6-hydroxymethyl-7,8-dihydropteridine + atp ⇌ 2-amino-4-hydroxy-6-hydroxymethyl-7,8-dihydropteridine diphosphate + amp | cytoplasm | - | folK | -
GLYCOLALD-DEHYDROG-RXN: glycolaldehyde dehydrogenase | nad + h2o + glycolaldehyde ⇌ nadh + glycolate | cytoplasm | - | exaC or tgnC | -
GTP-CYCLOHYDRO-II-RXN: gtp cyclohydrolase ii | gtp + 3 h2o ⇌ formate + 2,5-diamino-6-(ribosylamino)-4-(3h)-pyrimidinone 5'-phosphate + pyrophosphate | cytoplasm | - | ribA | -
RIBOFLAVINSYNDEAM-RXN: diaminohydroxyphosphoribosylaminopyrimidine deaminase (riboflavin-specific deaminase) | 2,5-diamino-6-(ribosylamino)-4-(3h)-pyrimidinone 5'-phosphate + h2o → nh4+ + 5-amino-6-(ribosylamino)-2,4-(1h,3h)-pyrimidinedione 5'-phosphate | cytoplasm | - | ribD | -
RIBOFLAVINSYNREDUC-RXN: 5-amino-6-(5- phosphoribosylamino)uracil reductase (htp reductase) | 5-amino-6-(ribosylamino)-2,4-(1h,3h)-pyrimidinedione 5'-phosphate + nadph ⇌ nadp + 5-amino-2,6-dioxy-4-(5'-phosphoribitylamino)pyrimidine | cytoplasm | - | ribD | -
RIBOPHOSPHAT-RXN: pyrimidine phosphatase | 5-amino-2,6-dioxy-4-(5'-phosphoribitylamino)pyrimidine + h2o → phosphate + 5-amino-6-ribitylamino-2,4(1h,3h)-pyrimidinedione | cytoplasm | - | - | -
FORMYLTHFDEFORMYL-RXN: formyltetrahydrofolate deformylase | 10-FORMYL-THF + h2o → formate + thf | cytoplasm | - | purU or purU | -
ACETYLHOMOSER-CYS-RXN: o-acetylhomoserine sulfhydrolase | h2s + o-acetyl-l-homoserine → homocysteine + acetate | cytoplasm | - | ACIAD_RS15305 or ACIAD_RS10585 | -
CYSTEINE--TRNA-LIGASE-RXN: cysteine--trna ligase | cysteine trna + l-cysteine + atp → amp + pyrophosphate + charged cysteine trna | cytoplasm | - | cysS | -
P-PANTOCYSLIG-RXN: phosphopantothenate--cysteine ligase | ctp + l-cysteine + 4'-phosphopantothenate ⇌ cmp + 4'-phospho-n-pantothenoylcysteine + pyrophosphate | cytoplasm | - | coaBC | -
P-PANTOCYSDECARB-RXN: phosphopantothenoylcysteine decarboxylase | 4'-phospho-n-pantothenoylcysteine → pantetheine 4'-phosphate + co2 | cytoplasm | - | coaBC | -
PANTEPADENYLYLTRAN-RXN: pantetheine-phosphate adenylyltransferase | pantetheine 4'-phosphate + atp ⇌ pyrophosphate + dephospho-coa | cytoplasm | - | coaD | -
DEPHOSPHOCOAKIN-RXN: dephospho-coa kinase | atp + dephospho-coa ⇌ CoA + adp | cytoplasm | - | coaE | -
C8:0-CARBOXYCOA-DEHYDROGENASE-RXN: dicarboxylate acyl-coa dehydrogenase (c8:0) | fad + 7-carboxyheptanoyl-coa → trans-7-carboxyhept-2-enoyl-coa + fadh2 | cytoplasm | - | ACIAD_RS07800 | -
C8:0-CARBOXY2ENOYLCOA-HYDRATASE-RXN: dicarboxylate enoyl-coa hydratase (c8:0) | trans-7-carboxyhept-2-enoyl-coa + h2o → 7-carboxy-3-hydroxyheptanoyl-coa | cytoplasm | - | ACIAD_RS07795 | -
C8:0-CARBOXY3HYDROXYCOA-DEHYDROGENASE-RXN: dicarboxylate hydroxyacyl-coa dehydrogenase (c8:0) | 7-carboxy-3-hydroxyheptanoyl-coa + nad → nadh + 7-carboxy-3-oxoheptanoyl-coa | cytoplasm | - | ACIAD_RS07785 | -
R9-RXN: crotonyl-coa hydratase | crotonyl-coa + h2o ⇌ 3-hydroxybutyryl-coa | cytoplasm | - | fadB or ACIAD_RS07795 or ACIAD_RS07960 or ACIAD_RS08395 or ACIAD_RS08435 or ACIAD_RS10750 or ACIAD_RS13895 or ACIAD_RS07385 or ACIAD_RS07380 or ACIAD_RS07840 | -
BHBDCLOS-RXN: 3-hydroxyacyl-coa dehydrogenase | 3-hydroxybutyryl-coa + nad → nadh + acetoacetyl-coa | cytoplasm | - | fadB or ACIAD_RS07175 or ACIAD_RS11040 | -
BUTYRYL-COA-DEHYDROGENASE-RXN: butyryl-coa dehydrogenase | fad + butanoyl-coa → crotonyl-coa + fadh2 | cytoplasm | - | ACIAD_RS06520 | -
PTAALT-RXN: phosphate acetyltransferase | propionyl-p + CoA ⇌ phosphate + propionyl-coa | cytoplasm | - | pta | -
ACYL-COA_TAG-ASSEMBLY-RXN: generic acyl-coa of triacylglycerol assembly | 0.022 tetradecanoyl-coa + 0.052 cis-hexadec-7-enoyl-coa + 0.06 octadenoyl-coa + 0.149 cis-octadec-9-enoyl-coa + 0.717 hexadecanoyl-coa ⇌ ACYL-COA_TAG | cytoplasm | - | - | -
DIACYLGLYCEROL-O-ACYLTRANSFERASE-RXN: diacylglycerol o-acyltransferase | 1,2-diacylglycerol + ACYL-COA_TAG → triacylglycerol + CoA | cytoplasm | - | dgaT | -
TRIACYLGLYCEROL-LIPASE-RXN: triacylglycerol lipase | triacylglycerol + h2o → AFATTYACID_TAG + 1,2-diacylglycerol | cytoplasm | - | ACIAD_RS14975 or ACIAD_RS05140 | -
AFATTYACID_TAG-ASSEMBLY-RXN: generic fatty acid of triacylglycerol assembly | 0.717 hexadecanoate + 0.06 octadenoate + 0.052 cis-hexadec-7-enoate + 0.149 cis-octadec-9-enoate + 0.022 tetradecanoate ⇌ AFATTYACID_TAG | cytoplasm | - | - | -
DIACYLGLYKIN-RXN: diacylglycerol kinase | 1,2-diacylglycerol + atp → L-PHOSPHATIDATE_TAG + adp | cytoplasm | - | ACIAD_RS12790 | -
PHOSPHATIDATE-PHOSPHATASE-RXN: phosphatidate phosphatase | L-PHOSPHATIDATE_TAG + h2o → phosphate + 1,2-diacylglycerol | cytoplasm | - | - | -
TRIACYLGLYCEROL_W-RXN: conversion to "mass" metabolite of triacylglycerol | triacylglycerol ⇌ 0.8205 TRIACYLGLYCEROL_W | cytoplasm | - | - | -
ACYL-COA_WAX-ASSEMBLY-RXN: generic acyl-coa of wax assembly | 0.315 cis-hexadec-7-enoyl-coa + 0.445 cis-octadec-9-enoyl-coa + 0.24 hexadecanoyl-coa ⇌ ACYL-COA_WAX | cytoplasm | - | - | -
WAX-ESTER-SYNTHASE-RXN: wax ester synthase | ACYL-COA_WAX + ACYL-OH_WAX → generic wax esters + CoA | cytoplasm | - | dgaT | -
CARBOXYLESTERASE-RXN: carboxylesterase | generic wax esters + h2o → AFATTYACID_WAX + ACYL-OH_WAX | cytoplasm | - | ACIAD_RS05205 or ACIAD_RS16505 | -
ACYL-OH_WAX-ASSEMBLY-RXN: generic acyl-alcohol of wax assembly | 0.473 cis-octadec-9-enol + 0.475 cis-hexadec-7-enol + 0.052 hexadecanol ⇌ ACYL-OH_WAX | cytoplasm | - | - | -
AFATTYACID_WAX-ASSEMBLY-RXN: generic fatty acid of wax assembly | 0.24 hexadecanoate + 0.315 cis-hexadec-7-enoate + 0.445 cis-octadec-9-enoate ⇌ AFATTYACID_WAX | cytoplasm | - | - | -
WAX-ESTERS_W-RXN: conversion to "mass" metabolite of wax | generic wax esters ⇌ 0.5013 WAX-ESTER_W | cytoplasm | - | - | -
C16:0-COA-REDUCTASE-RXN: fatty acyl-coa reductase (c16:0) | hexadecanoyl-coa + nadph ⇌ nadp + CoA + C16:0-ALDEHYDE | cytoplasm | - | ACIAD_RS15310 | -
C16:0-ALDEHYDE-REDUCTASE-RXN: long chain aldehyde reductase (c16:0) | C16:0-ALDEHYDE + nadh ⇌ nad + hexadecanol | cytoplasm | - | - | -
C16:0-COA-DEHYDROGENASE-RXN: acyl-coa dehydrogenase (c16:0) | fad + hexadecanoyl-coa → trans-hexadec-2-enoyl-coa + fadh2 | cytoplasm | - | ACIAD_RS02080 or ACIAD_RS14785 or ACIAD_RS11520 or ACIAD_RS10420 or ACIAD_RS08685 or ACIAD_RS08400 or ACIAD_RS08390 or ACIAD_RS07835 or ACIAD_RS07800 or ACIAD_RS07375 or ACIAD_RS06525 or ACIAD_RS02840 or ACIAD_RS02845 or ACIAD_RS01980 or ACIAD_RS01975 or ACIAD_RS07945 or ACIAD_RS10200 or ACIAD_RS14455 or ACIAD_RS07180 | -
C16:0-2ENOYLCOA-HYDRATASE-RXN: enoyl-coa hydratase (c16:0) | trans-hexadec-2-enoyl-coa + h2o → 3-hydroxyhexadecanoyl-coa | cytoplasm | - | ACIAD_RS07795 or ACIAD_RS07960 or ACIAD_RS08395 or ACIAD_RS08435 or ACIAD_RS10750 or ACIAD_RS13895 or ACIAD_RS07385 or fadB or ACIAD_RS07380 or ACIAD_RS07840 or ACIAD_RS07175 or ACIAD_RS11040 | -
C16:0-3HYDROXYCOA-DEHYDROGENASE-RXN: hydroxyacyl-coa dehydrogenase (c16:0) | 3-hydroxyhexadecanoyl-coa + nad → nadh + 3-oxohexadecanoyl-coa | cytoplasm | - | fadB or ACIAD_RS07175 or ACIAD_RS11040 | -
C16:0-COA-THIOLASE-RXN: acyl-coa thiolase (c16:0) | h2o + hexadecanoyl-coa → hexadecanoate + CoA | cytoplasm | - | ACIAD_RS01595 or ACIAD_RS14650 or ACIAD_RS04715 | -
C16:0-COATRANSFERASE-RXN: acyl coa transferase (c16:0) | hexadecanoate + CoA + atp → amp + pyrophosphate + hexadecanoyl-coa | cytoplasm | - | ACIAD_RS08385 or ACIAD_RS01110 or ACIAD_RS07950 or ACIAD_RS09665 | -
AFATTYACID_FREE-ASSEMBLY-RXN: generic free fatty acid assembly | 0.28 hexadecanoate + 0.574 cis-hexadec-7-enoate + 0.09 cis-octadec-9-enoate + 0.056 tetradecanoate ⇌ 0.2556 AFATTYACID FREE W | cytoplasm | - | - | -
GLUTARYL-COA-DEHYDROGENASE-RXN: glutaryl-coa dehydrogenase (producing crotonyl-coa) | fad + glutaryl-coa → crotonyl-coa + co2 + fadh2 | cytoplasm | - | ACIAD_RS07620 | -
GLUTARYL-COA-DEHYDROG-RXN: glutaryl-coa dehydrogenase | fad + glutaryl-coa → fadh2 + glutaconyl-coa | cytoplasm | - | ACIAD_RS07800 | -
C5:0-CARBOXY2ENOYLCOA-HYDRATASE-RXN: dicarboxylate enoyl-coa hydratase (c5:0) | h2o + glutaconyl-coa → 4-carboxy-3-hydroxybutanoyl-coa | cytoplasm | - | ACIAD_RS07795 | -
C5:0-CARBOXY3HYDROXYCOA-DEHYDROGENASE-RXN: dicarboxylate hydroxyacyl-coa dehydrogenase (c5:0) | 4-carboxy-3-hydroxybutanoyl-coa + nad → nadh + 4-carboxy-3-oxobutanoyl-coa | cytoplasm | - | ACIAD_RS07785 | -
C6:0-COA-DEHYDROGENASE-RXN: acyl-coa dehydrogenase (c6:0) | fad + hexanoyl-coa → trans-hex-2-enoyl-coa + fadh2 | cytoplasm | - | ACIAD_RS02080 or ACIAD_RS14785 or ACIAD_RS11520 or ACIAD_RS10420 or ACIAD_RS08685 or ACIAD_RS08400 or ACIAD_RS08390 or ACIAD_RS07835 or ACIAD_RS07800 or ACIAD_RS07375 or ACIAD_RS06525 or ACIAD_RS02840 or ACIAD_RS02845 or ACIAD_RS01980 or ACIAD_RS01975 or ACIAD_RS07945 or ACIAD_RS10200 or ACIAD_RS14455 or ACIAD_RS07180 | -
C6:0-2ENOYLCOA-HYDRATASE-RXN: enoyl-coa hydratase (c6:0) | trans-hex-2-enoyl-coa + h2o → 3-hydroxyhexanoyl-coa | cytoplasm | - | ACIAD_RS07795 or ACIAD_RS07960 or ACIAD_RS08395 or ACIAD_RS08435 or ACIAD_RS10750 or ACIAD_RS13895 or ACIAD_RS07385 or fadB or ACIAD_RS07380 or ACIAD_RS07840 or ACIAD_RS07175 or ACIAD_RS11040 | -
C6:0-3HYDROXYCOA-DEHYDROGENASE-RXN: hydroxyacyl-coa dehydrogenase (c6:0) | 3-hydroxyhexanoyl-coa + nad → 3-oxoxyhexanoyl-coa + nadh | cytoplasm | - | fadB or ACIAD_RS07175 or ACIAD_RS11040 | -
C6:0-COA-THIOLASE-RXN: acyl-coa thiolase (c6:0) | hexanoyl-coa + h2o → hexanoate + CoA | cytoplasm | - | ACIAD_RS01595 or ACIAD_RS14650 or ACIAD_RS04715 | -
C6:0-COATRANSFERASE-RXN: acyl coa transferase (c6:0) | hexanoate + CoA + atp → amp + hexanoyl-coa + pyrophosphate | cytoplasm | - | ACIAD_RS08385 or ACIAD_RS01110 or ACIAD_RS07950 or ACIAD_RS09665 | -
C8:0-COA-THIOLASE-RXN: acyl-coa thiolase (c8:0) | h2o + octanoyl-coa → octanoate + CoA | cytoplasm | - | ACIAD_RS01595 or ACIAD_RS14650 or ACIAD_RS04715 | -
R222-RXN: octanal dehydrogenase | 1-octanal + nad + h2o ⇌ nadh + octanoate | cytoplasm | - | exaC or tgnC | -
R223-RXN: acyl coa transferase (c8:0) | octanoate + CoA + atp → amp + pyrophosphate + octanoyl-coa | cytoplasm | - | ACIAD_RS08385 or ACIAD_RS01110 or ACIAD_RS07950 or ACIAD_RS09665 | -
C8:0-COA-DEHYDROGENASE-RXN: acyl-coa dehydrogenase (c8:0) | fad + octanoyl-coa → fadh2 + trans-octa-2-enoyl-coa | cytoplasm | - | ACIAD_RS02080 or ACIAD_RS14785 or ACIAD_RS11520 or ACIAD_RS10420 or ACIAD_RS08685 or ACIAD_RS08400 or ACIAD_RS08390 or ACIAD_RS07835 or ACIAD_RS07800 or ACIAD_RS07375 or ACIAD_RS06525 or ACIAD_RS02840 or ACIAD_RS02845 or ACIAD_RS01980 or ACIAD_RS01975 or ACIAD_RS07945 or ACIAD_RS10200 or ACIAD_RS14455 or ACIAD_RS07180 | -
C8:0-2ENOYLCOA-HYDRATASE-RXN: enoyl-coa hydratase (c8:0) | trans-octa-2-enoyl-coa + h2o → 3-hydroxyoctanoyl-coa | cytoplasm | - | ACIAD_RS07795 or ACIAD_RS07960 or ACIAD_RS08395 or ACIAD_RS08435 or ACIAD_RS10750 or ACIAD_RS13895 or ACIAD_RS07385 or fadB or ACIAD_RS07380 or ACIAD_RS07840 or ACIAD_RS07175 or ACIAD_RS11040 | -
C8:0-3HYDROXYCOA-DEHYDROGENASE-RXN: hydroxyacyl-coa dehydrogenase (c8:0) | 3-hydroxyoctanoyl-coa + nad → 3-oxooctanoyl-coa + nadh | cytoplasm | - | fadB or ACIAD_RS07175 or ACIAD_RS11040 | -
C14:1(C5)-COA-DEHYDROGENASE-RXN: acyl-coa dehydrogenase (c14:1(c5)) | fad + cis-tetradec-4-enoyl-coa → trans,cis-tetradec-2,4-enoyl-coa + fadh2 | cytoplasm | - | ACIAD_RS02080 or ACIAD_RS14785 or ACIAD_RS11520 or ACIAD_RS10420 or ACIAD_RS08685 or ACIAD_RS08400 or ACIAD_RS08390 or ACIAD_RS07835 or ACIAD_RS07800 or ACIAD_RS07375 or ACIAD_RS06525 or ACIAD_RS02840 or ACIAD_RS02845 or ACIAD_RS01980 or ACIAD_RS01975 or ACIAD_RS07945 or ACIAD_RS10200 or ACIAD_RS14455 or ACIAD_RS07180 | -
C14:1(C5)-2ENOYLCOA-HYDRATASE-RXN: enoyl-coa hydratase (c14:1(c5)) | trans,cis-tetradec-2,4-enoyl-coa + h2o → cis-3-hydroxytetradec-4-enoyl-coa | cytoplasm | - | ACIAD_RS07795 or ACIAD_RS07960 or ACIAD_RS08395 or ACIAD_RS08435 or ACIAD_RS10750 or ACIAD_RS13895 or ACIAD_RS07385 or fadB or ACIAD_RS07380 or ACIAD_RS07840 or ACIAD_RS07175 or ACIAD_RS11040 | -
C14:1(C5)-3HYDROXYCOA-DEHYDROGENASE-RXN: hydroxyacyl-coa dehydrogenase (c14:1(c5)) | cis-3-hydroxytetradec-4-enoyl-coa + nad → cis-3-oxotetradec-4-enoyl-coa + nadh | cytoplasm | - | fadB or ACIAD_RS07175 or ACIAD_RS11040 | -
C14:1(C5)-COA-THIOLASE-RXN: acyl-coa thiolase (c14:1(c5)) | h2o + cis-tetradec-4-enoyl-coa → cis-tetradec-4-enoate + CoA | cytoplasm | - | ACIAD_RS01595 or ACIAD_RS14650 or ACIAD_RS04715 | -
C14:1(C5)-COATRANSFERASE-RXN: acyl coa transferase (c14:1(c5)) | cis-tetradec-4-enoate + CoA + atp → amp + pyrophosphate + cis-tetradec-4-enoyl-coa | cytoplasm | - | ACIAD_RS08385 or ACIAD_RS01110 or ACIAD_RS07950 or ACIAD_RS09665 | -
ENOYL-COA-DELTA-ISOM-RXN: dodecenoyl-coa delta-isomerase | cis-dodec-3-enoyl-coa ⇌ trans-dodec-2-enoyl-coa | cytoplasm | - | fadB | -
C12:0-2ENOYLCOA-HYDRATASE-RXN: enoyl-coa hydratase (c12:0) | trans-dodec-2-enoyl-coa + h2o → 3-hydroxydodecanoyl-coa | cytoplasm | - | ACIAD_RS07795 or ACIAD_RS07960 or ACIAD_RS08395 or ACIAD_RS08435 or ACIAD_RS10750 or ACIAD_RS13895 or ACIAD_RS07385 or fadB or ACIAD_RS07380 or ACIAD_RS07840 or ACIAD_RS07175 or ACIAD_RS11040 | -
C12:0-3HYDROXYCOA-DEHYDROGENASE-RXN: 3oxoacyl-coa thiolase (c10:0) | nad + 3-hydroxydodecanoyl-coa → nadh + 3-oxododecanoyl-coa | cytoplasm | - | fadB or ACIAD_RS07175 or ACIAD_RS11040 | -
RXN-681: l-2,4-diaminobutyrate decarboxylase | l-2,4-diaminobutanoate → co2 + 1,3-diaminopropane | cytoplasm | - | ACIAD_RS05575 | -
HISTIDPHOS-RXN: histidinol-phosphatase | l-histidinol-phosphate + h2o → phosphate + histidinol | cytoplasm | - | - | -
HISTOLDEHYD-RXN: histidinol dehydrogenase | histidinol + nad → histidinal + nadh | cytoplasm | - | hisD | -
HISTALDEHYD-RXN: histidinol dehydrogenase | histidinal + nad + h2o → l-histidine + nadh | cytoplasm | - | hisD | -
HISTIDINE-AMMONIA-LYASE-RXN: histidine ammonia-lyase | l-histidine → nh4+ + urocanate | cytoplasm | - | ACIAD_RS02615 | -
HISTIDINE--TRNA-LIGASE-RXN: histidine--trna ligase | l-histidine + histidine trna + atp → amp + charged histidine trna + pyrophosphate | cytoplasm | - | hisS | -
CYCLOHEXADIENYL-DEHYDROGENASE-RXN: cyclohexadienyl dehydrogenase | l-arogenate + nad → l-tyrosine + nadh + co2 | cytoplasm | - | ACIAD_RS10180 | -
TYROSINE--TRNA-LIGASE-RXN: tyrosine--trna ligase | l-tyrosine + tyrosine trna + atp → amp + charged tyrosine trna + pyrophosphate | cytoplasm | - | tyrS | -
L-ASPARTATE-OXID-RXN: l-aspartate oxidase (producing iminoaspartate) | o2 + l-aspartate → iminoaspartate + h2o2 | cytoplasm | - | nadB | -
QUINOLINATE-SYNTHA-RXN: quinolinate synthetase a | iminoaspartate + dihydroxy-acetone-phosphate → phosphate + quinolinate + 2 h2o | cytoplasm | - | nadA | -
QUINOPRIBOTRANS-RXN: nicotinate-nucleotide pyrophosphorylase (carboxylating) | quinolinate + prpp → NICOTINATE_NUCLEOTIDE + pyrophosphate + co2 | cytoplasm | - | nadC | -
NICONUCADENYLYLTRAN-RXN: nicotinate-nucleotide adenylyltransferase | NICOTINATE_NUCLEOTIDE + atp → pyrophosphate + deamido-nad | cytoplasm | - | ACIAD_RS11850 | -
L-ASPARTATE-OXIDASE-RXN: l-aspartate oxidase (producing oxaloacetate) | o2 + l-aspartate + h2o → nh4+ + OXALACETIC_ACID + h2o2 | cytoplasm | - | nadB | -
ASPCARBTRANS-RXN: aspartate carbamoyltransferase | carbamoyl-phosphate + l-aspartate → phosphate + carbamoyl-l-aspartate | cytoplasm | - | ACIAD_RS05845 and ACIAD_RS05850 | -
DIHYDROOROT-RXN: dihydroorotase | h2o + dihydroorotate ⇌ carbamoyl-l-aspartate | cytoplasm | - | pyrC or ACIAD_RS06555 | -
ADENYLOSUCCINATE-SYNTHASE-RXN: adenylosuccinate synthase | gtp + l-aspartate + imp ⇌ phosphate + gdp + adenylo-succinate | cytoplasm | - | ACIAD_RS05785 | -
ASPDECARBOX-RXN: aspartate 1-decarboxylase | l-aspartate → beta-alanine + co2 | cytoplasm | - | panD | -
PANTOATE-BETA-ALANINE-LIG-RXN: pantoate--beta-alanine ligase | beta-alanine + l-pantoate + atp ⇌ amp + pyrophosphate + pantothenate | cytoplasm | - | panC | -
PANTOTHENATE-KIN-RXN: pantothenate kinase | pantothenate + atp ⇌ 4'-phosphopantothenate + adp | cytoplasm | - | ACIAD_RS03880 | -
ASPARTATE--TRNA-LIGASE-RXN: aspartate--trna ligase | aspartate trna + l-aspartate + atp → amp + charged aspartate trna + pyrophosphate | cytoplasm | - | aspS | -
ASPARTATEKIN-RXN: aspartate kinase | l-aspartate + atp → l-aspartyl-4-p + adp | cytoplasm | - | ACIAD_RS05765 | -
ASPARTATE-SEMIALDEHYDE-DEHYDROGENASE-RXN: aspartate-semialdehyde dehydrogenase | l-aspartyl-4-p + nadph ⇌ phosphate + l-aspartate-semialdehyde + nadp | cytoplasm | - | asd | -
HOMOSERDEHYDROG-RXN: homoserine dehydrogenase | l-aspartate-semialdehyde + nadph ⇌ homoserine + nadp | cytoplasm | - | ACIAD_RS01245 | -
HOMOSERKIN-RXN: homoserine kinase | homoserine + atp ⇌ o-phospho-l-homoserine + adp | cytoplasm | - | thrH or ACIAD_RS06735 or ACIAD_RS15410 | -
THRESYN-RXN: threonine synthase | o-phospho-l-homoserine + h2o → phosphate + l-threonine | cytoplasm | - | thrC | -
THREDEHYD-RXN: threonine dehydratase | l-threonine → nh4+ + 2-oxobutanoate | cytoplasm | - | ilvA | -
THREONINE--TRNA-LIGASE-RXN: threonine--trna ligase | atp + l-threonine + threonine trna → amp + pyrophosphate + charged threonine trna | cytoplasm | - | thrS | -
ASPARTASE-RXN: aspartate ammonia-lyase | l-aspartate → nh4+ + fumarate | cytoplasm | - | ACIAD_RS08040 | -
ASPARTATE-RACEMASE-RXN: aspartate racemase | l-aspartate ⇌ d-aspartate | cytoplasm | - | cuyB | -
LEUCINE--TRNA-LIGASE-RXN: leucine--trna ligase | leucine-trna + l-leucine + atp → amp + pyrophosphate + charged leucine trna | cytoplasm | - | leuS | -
ISOCIT-CLEAV-RXN: isocitrate lyase | isocitrate → glyoxylate + succinate | cytoplasm | - | ACIAD_RS04985 | -
C14:0-COA-DEHYDROGENASE-RXN: acyl-coa dehydrogenase (c14:0) | fad + tetradecanoyl-coa → trans-tetradec-2-enoyl-acp + fadh2 | cytoplasm | - | ACIAD_RS02080 or ACIAD_RS14785 or ACIAD_RS11520 or ACIAD_RS10420 or ACIAD_RS08685 or ACIAD_RS08400 or ACIAD_RS08390 or ACIAD_RS07835 or ACIAD_RS07800 or ACIAD_RS07375 or ACIAD_RS06525 or ACIAD_RS02840 or ACIAD_RS02845 or ACIAD_RS01980 or ACIAD_RS01975 or ACIAD_RS07945 or ACIAD_RS10200 or ACIAD_RS14455 or ACIAD_RS07180 | -
C14:0-2ENOYLCOA-HYDRATASE-RXN: enoyl-coa hydratase (c14:0) | trans-tetradec-2-enoyl-acp + h2o → 3-hydroxytetradecanoyl-coa | cytoplasm | - | ACIAD_RS07795 or ACIAD_RS07960 or ACIAD_RS08395 or ACIAD_RS08435 or ACIAD_RS10750 or ACIAD_RS13895 or ACIAD_RS07385 or fadB or ACIAD_RS07380 or ACIAD_RS07840 or ACIAD_RS07175 or ACIAD_RS11040 | -
C14:0-3HYDROXYCOA-DEHYDROGENASE-RXN: hydroxyacyl-coa dehydrogenase (c14:0) | nad + 3-hydroxytetradecanoyl-coa → nadh + 3-oxotetradecanoyl-coa | cytoplasm | - | fadB or ACIAD_RS07175 or ACIAD_RS11040 | -
C14:0-COA-THIOLASE-RXN: acyl-coa thiolase (c14:0) | tetradecanoyl-coa + h2o → CoA + tetradecanoate | cytoplasm | - | ACIAD_RS01595 or ACIAD_RS14650 or ACIAD_RS04715 | -
C14:0-COATRANSFERASE-RXN: acyl coa transferase (c14:0) | CoA + atp + tetradecanoate → amp + tetradecanoyl-coa + pyrophosphate | cytoplasm | - | ACIAD_RS08385 or ACIAD_RS01110 or ACIAD_RS07950 or ACIAD_RS09665 | -
1.2.1.67-RXN: vanillin dehydrogenase | vanillin + nad + h2o ⇌ vanillate + nadh | cytoplasm | - | ACIAD_RS07955 | -
RXN-2: vanillate o-demethylase oxygenase | vanillate + o2 + nadh → formaldehyde + protocatechuate + nad + h2o | cytoplasm | - | ACIAD_RS04510 and ACIAD_RS04515 | -
C10:0-COA-THIOLASE-RXN: acyl-coa thiolase (c10:0) | decanoyl-coa + h2o → decanoate + CoA | cytoplasm | - | ACIAD_RS01595 or ACIAD_RS14650 or ACIAD_RS04715 | -
C10:0-COATRANSFERASE-RXN: acyl coa transferase (c10:0) | decanoate + CoA + atp → amp + decanoyl-coa + pyrophosphate | cytoplasm | - | ACIAD_RS08385 or ACIAD_RS01110 or ACIAD_RS07950 or ACIAD_RS09665 | -
C10:0-COA-DEHYDROGENASE-RXN: acyl-coa dehydrogenase (c10:0) | fad + decanoyl-coa → trans-dec-2-enoyl-coa + fadh2 | cytoplasm | - | ACIAD_RS02080 or ACIAD_RS14785 or ACIAD_RS11520 or ACIAD_RS10420 or ACIAD_RS08685 or ACIAD_RS08400 or ACIAD_RS08390 or ACIAD_RS07835 or ACIAD_RS07800 or ACIAD_RS07375 or ACIAD_RS06525 or ACIAD_RS02840 or ACIAD_RS02845 or ACIAD_RS01980 or ACIAD_RS01975 or ACIAD_RS07945 or ACIAD_RS10200 or ACIAD_RS14455 or ACIAD_RS07180 | -
C10:0-2ENOYLCOA-HYDRATASE-RXN: enoyl-coa hydratase (c10:0) | trans-dec-2-enoyl-coa + h2o → 3-hydroxydecanoyl-coa | cytoplasm | - | ACIAD_RS07795 or ACIAD_RS07960 or ACIAD_RS08395 or ACIAD_RS08435 or ACIAD_RS10750 or ACIAD_RS13895 or ACIAD_RS07385 or fadB or ACIAD_RS07380 or ACIAD_RS07840 or ACIAD_RS07175 or ACIAD_RS11040 | -
C10:0-3HYDROXYCOA-DEHYDROGENASE-RXN: hydroxyacyl-coa dehydrogenase (c10:0) | 3-hydroxydecanoyl-coa + nad → nadh + 3-oxodecanoyl-coa | cytoplasm | - | fadB or ACIAD_RS07175 or ACIAD_RS11040 | -
C6:0-CARBOXYCOA-DEHYDROGENASE-RXN: dicarboxylate acyl-coa dehydrogenase (c6:0) | 5-carboxypentanoyl-coa + fad → fadh2 + trans-2,3-dehydroadipyl-coa | cytoplasm | - | ACIAD_RS07800 | -
RXN-2425: trans-2,3-dehydroadipyl-coa hydratase | h2o + trans-2,3-dehydroadipyl-coa → 3-hydroxyadipyl-coa | cytoplasm | - | ACIAD_RS07795 | -
RXN0-2044: 3-hydroxyadipyl-coa dehydrogenase | nad + 3-hydroxyadipyl-coa → 3-ketoadipyl-coa + nadh | cytoplasm | - | ACIAD_RS07785 | -
C12:0-COA-THIOLASE-RXN: acyl-coa thiolase (c12:0) | dodecanoyl-coa + h2o → dodecanoate + CoA | cytoplasm | - | ACIAD_RS01595 or ACIAD_RS14650 or ACIAD_RS04715 | -
C12:0-COATRANSFERASE-RXN: acyl coa transferase (c12:0) | dodecanoate + CoA + atp → amp + pyrophosphate + dodecanoyl-coa | cytoplasm | - | ACIAD_RS08385 or ACIAD_RS01110 or ACIAD_RS07950 or ACIAD_RS09665 | -
C12:0-COA-DEHYDROGENASE-RXN: acyl-coa dehydrogenase (c12:0) | fad + dodecanoyl-coa → trans-dodec-2-enoyl-coa + fadh2 | cytoplasm | - | ACIAD_RS02080 or ACIAD_RS14785 or ACIAD_RS11520 or ACIAD_RS10420 or ACIAD_RS08685 or ACIAD_RS08400 or ACIAD_RS08390 or ACIAD_RS07835 or ACIAD_RS07800 or ACIAD_RS07375 or ACIAD_RS06525 or ACIAD_RS02840 or ACIAD_RS02845 or ACIAD_RS01980 or ACIAD_RS01975 or ACIAD_RS07945 or ACIAD_RS10200 or ACIAD_RS14455 or ACIAD_RS07180 | -
C16:1(C7)-COA-REDUCTASE-RXN: fatty acyl-coa reductase (c16:1(c7)) | cis-hexadec-7-enoyl-coa + nadph ⇌ nadp + CoA + cis-hexadec-7-enal | cytoplasm | - | ACIAD_RS15310 | -
C16:1(C7)-ALDEHYDE-REDUCTASE-RXN: long chain aldehyde reductase (c16:1(c7)) | cis-hexadec-7-enal + nadh ⇌ nad + cis-hexadec-7-enol | cytoplasm | - | - | -
C16:1(C7)-COA-THIOLASE-RXN: acyl-coa thiolase (c16:1(c7)) | cis-hexadec-7-enoyl-coa + h2o → cis-hexadec-7-enoate + CoA | cytoplasm | - | ACIAD_RS01595 or ACIAD_RS14650 or ACIAD_RS04715 | -
C16:1(C7)-COATRANSFERASE-RXN: acyl coa transferase (c16:1(c7)) | cis-hexadec-7-enoate + CoA + atp → amp + cis-hexadec-7-enoyl-coa + pyrophosphate | cytoplasm | - | ACIAD_RS08385 or ACIAD_RS01110 or ACIAD_RS07950 or ACIAD_RS09665 | -
C16:1(C7)-COA-DEHYDROGENASE-RXN: acyl-coa dehydrogenase (c16:1(c7)) | fad + cis-hexadec-7-enoyl-coa → fadh2 + trans,cis-hexadec-2,7-enoyl-coa | cytoplasm | - | ACIAD_RS02080 or ACIAD_RS14785 or ACIAD_RS11520 or ACIAD_RS10420 or ACIAD_RS08685 or ACIAD_RS08400 or ACIAD_RS08390 or ACIAD_RS07835 or ACIAD_RS07800 or ACIAD_RS07375 or ACIAD_RS06525 or ACIAD_RS02840 or ACIAD_RS02845 or ACIAD_RS01980 or ACIAD_RS01975 or ACIAD_RS07945 or ACIAD_RS10200 or ACIAD_RS14455 or ACIAD_RS07180 | -
C16:1(C7)-2ENOYLCOA-HYDRATASE-RXN: enoyl-coa hydratase (c16:1(c7)) | h2o + trans,cis-hexadec-2,7-enoyl-coa → cis-3-hydroxyhexadec-7-enoyl-coa | cytoplasm | - | ACIAD_RS07795 or ACIAD_RS07960 or ACIAD_RS08395 or ACIAD_RS08435 or ACIAD_RS10750 or ACIAD_RS13895 or ACIAD_RS07385 or fadB or ACIAD_RS07380 or ACIAD_RS07840 or ACIAD_RS07175 or ACIAD_RS11040 | -
C16:1(C7)-3HYDROXYCOA-DEHYDROGENASE-RXN: hydroxyacyl-coa dehydrogenase (c16:1(c7)) | cis-3-hydroxyhexadec-7-enoyl-coa + nad → nadh + cis-3-oxohexadec-7-enoyl-coa | cytoplasm | - | fadB or ACIAD_RS07175 or ACIAD_RS11040 | -